Adenosine Diphosphate
Rattus norvegicus, Comparative Toxicogenomics Database, MeSH D000244

Adenosine Diphosphate results in increased glutathionylation of protein:
- Ptpn1 (PMID 16781456)

Interactions in context:
- Adenosine Diphosphate affects the folding of [Tetrachlorodibenzodioxin binds to AHR protein] (PMID 1848756)
- CAT protein inhibits the reaction [Adenosine Diphosphate results in increased glutathionylation of PTPN1 protein] (PMID 16781456)
- P2RY12 protein affects the susceptibility to Adenosine Diphosphate (PMID 11196645)

Effects on cell and tissue processes:
- [Cadmium Chloride results in increased ADP metabolic process] which results in increased hydrolysis of Adenosine Diphosphate, in Lymphocytes (PMID 25064450)
- [Clomipramine affects the reaction [[Glutamic Acid co-treated with malic acid] affects ADP metabolic process]] which results in decreased abundance of Adenosine Diphosphate, in Liver, Mitochondria (PMID 37217012)
- [Clomipramine affects the reaction [Succinic Acid affects ADP metabolic process]] which results in decreased abundance of Adenosine Diphosphate, in Liver, Mitochondria (PMID 37217012)
- Quercetin inhibits the reaction [[Cadmium Chloride results in increased ADP metabolic process] which results in increased hydrolysis of Adenosine Diphosphate], in Lymphocytes (PMID 25064450)
- [Trichloroethylene affects ADP metabolic process] which results in decreased abundance of Adenosine Diphosphate, in Amniotic Fluid (PMID 35301063)
- Adenosine Diphosphate results in increased cell aggregation, in Blood Platelets (PMID 26343955)
- mangostin inhibits the reaction [Adenosine Diphosphate results in increased cell aggregation], in Blood Platelets (PMID 26343955)
- Alamethicin inhibits the reaction [[Myristic Acid co-treated with Succinic Acid co-treated with Rotenone co-treated with Adenosine Diphosphate] results in decreased cellular respiration], in Muscle, Skeletal, Mitochondria (PMID 31629068)
- [malonic acid co-treated with Succinic Acid co-treated with Rotenone co-treated with Adenosine Diphosphate] results in decreased cellular respiration, in Muscle, Skeletal, Mitochondria (PMID 31629068)
- [Myristic Acid co-treated with Glutamic Acid co-treated with Adenosine Diphosphate] results in decreased cellular respiration, in Muscle, Skeletal, Mitochondria (PMID 31629068)
- [Myristic Acid co-treated with Glutamic Acid co-treated with malic acid co-treated with Adenosine Diphosphate] results in decreased cellular respiration, in Muscle, Skeletal, Mitochondria (PMID 31629068)
- [Myristic Acid co-treated with Pyruvic Acid co-treated with malic acid co-treated with Adenosine Diphosphate] results in decreased cellular respiration, in Muscle, Skeletal, Mitochondria (PMID 31629068)
- [Myristic Acid co-treated with Succinic Acid co-treated with Rotenone co-treated with Adenosine Diphosphate] results in decreased cellular respiration, in Muscle, Skeletal, Mitochondria (PMID 31629068)
- 4-hydroxytoremifene inhibits the reaction [[Ascorbic Acid co-treated with [Adenosine Diphosphate co-treated with ferric chloride]] results in increased membrane lipid catabolic process], in Microsomes, Liver (PMID 9303565)
- [Adenosine Diphosphate co-treated with Ferrous Compounds] results in increased membrane lipid catabolic process, in Mitochondria, Liver (PMID 12383946)
- [Adenosine Diphosphate co-treated with ferrous sulfate] results in increased membrane lipid catabolic process, in Mitochondria, Liver (PMID 10068519, 8394269)
- Adenosine Diphosphate promotes the reaction [Tetrachlorodibenzodioxin results in increased membrane lipid catabolic process], in Microsomes, Liver (PMID 3114917)
- alpha-Tocopherol affects the reaction [[Adenosine Diphosphate co-treated with ferrous sulfate] results in increased membrane lipid catabolic process], in Mitochondria, Liver (PMID 10068519)
- alpha-Tocopherol inhibits the reaction [[Ascorbic Acid co-treated with [Adenosine Diphosphate co-treated with ferric chloride]] results in increased membrane lipid catabolic process], in Microsomes, Liver (PMID 9303565)
- [Ascorbic Acid co-treated with [Adenosine Diphosphate co-treated with ferric chloride]] results in increased membrane lipid catabolic process, in Microsomes, Liver (PMID 9303565)
- [Ascorbic Acid co-treated with Adenosine Diphosphate co-treated with ferric chloride] results in increased membrane lipid catabolic process, in Heart, Microsomes (PMID 2706019)
- [Ascorbic Acid co-treated with Adenosine Diphosphate co-treated with ferric chloride] results in increased membrane lipid catabolic process, in Microsomes, Liver (PMID 2706019)
- Capsaicin inhibits the reaction [[Adenosine Diphosphate co-treated with Ferrous Compounds] results in increased membrane lipid catabolic process], in Mitochondria, Liver (PMID 12383946)
- Diethylstilbestrol inhibits the reaction [[Ascorbic Acid co-treated with [Adenosine Diphosphate co-treated with ferric chloride]] results in increased membrane lipid catabolic process], in Microsomes, Liver (PMID 9303565)
- Estradiol inhibits the reaction [[Ascorbic Acid co-treated with [Adenosine Diphosphate co-treated with ferric chloride]] results in increased membrane lipid catabolic process], in Microsomes, Liver (PMID 9303565)
- magnolol inhibits the reaction [[Adenosine Diphosphate co-treated with ferrous sulfate] results in increased membrane lipid catabolic process], in Mitochondria, Liver (PMID 10068519)
- Nifedipine inhibits the reaction [[Ascorbic Acid co-treated with Adenosine Diphosphate co-treated with ferric chloride] results in increased membrane lipid catabolic process], in Microsomes, Liver (PMID 2706019)
- Nifedipine inhibits the reaction [[Ascorbic Acid co-treated with Adenosine Diphosphate co-treated with ferric chloride] results in increased membrane lipid catabolic process], in Heart, Microsomes (PMID 2706019)
- Spermine promotes the reaction [[ferrous sulfate co-treated with Adenosine Diphosphate] results in increased membrane lipid catabolic process], in Mitochondria, Liver (PMID 8394269)
- Toremifene analog inhibits the reaction [[Ascorbic Acid co-treated with [Adenosine Diphosphate co-treated with ferric chloride]] results in increased membrane lipid catabolic process], in Microsomes, Liver (PMID 9303565)
- Toremifene inhibits the reaction [[Ascorbic Acid co-treated with [Adenosine Diphosphate co-treated with ferric chloride]] results in increased membrane lipid catabolic process], in Microsomes, Liver (PMID 9303565)
- 2-chloro-5-nitrobenzanilide promotes the reaction [Particulate Matter promotes the reaction [Adenosine Diphosphate results in increased platelet aggregation]], in Blood Platelets (PMID 24192212)
- 2-chloro-5-nitrobenzanilide promotes the reaction [Vehicle Emissions promotes the reaction [Adenosine Diphosphate results in increased platelet aggregation]], in Blood Platelets (PMID 24192212)
- Adenosine Diphosphate results in increased platelet aggregation, in Blood Platelets (PMID 24192212)
- hydroxysafflor yellow A inhibits the reaction [2-chloro-5-nitrobenzanilide promotes the reaction [Particulate Matter promotes the reaction [Adenosine Diphosphate results in increased platelet aggregation]]], in Blood Platelets (PMID 24192212)
- hydroxysafflor yellow A inhibits the reaction [2-chloro-5-nitrobenzanilide promotes the reaction [Vehicle Emissions promotes the reaction [Adenosine Diphosphate results in increased platelet aggregation]]], in Blood Platelets (PMID 24192212)
- hydroxysafflor yellow A inhibits the reaction [Particulate Matter promotes the reaction [Adenosine Diphosphate results in increased platelet aggregation]], in Blood Platelets (PMID 24192212)
- hydroxysafflor yellow A inhibits the reaction [Vehicle Emissions promotes the reaction [Adenosine Diphosphate results in increased platelet aggregation]], in Blood Platelets (PMID 24192212)
- Particulate Matter promotes the reaction [Adenosine Diphosphate results in increased platelet aggregation], in Blood Platelets (PMID 24192212)
- Vehicle Emissions promotes the reaction [Adenosine Diphosphate results in increased platelet aggregation], in Blood Platelets (PMID 24192212)
- Adenosine Diphosphate results in increased positive regulation of mitochondrial depolarization, in Liver, Mitochondria (PMID 24008156)
- dibenzofuran inhibits the reaction [Adenosine Diphosphate results in increased positive regulation of mitochondrial depolarization], in Liver, Mitochondria (PMID 24008156)
- Adenosine Diphosphate affects positive regulation of platelet aggregation, in Blood Platelets (PMID 22352330)
- Adenosine Diphosphate results in increased positive regulation of platelet aggregation, in Plasma (PMID 14614217)
- Asbestos, Amphibole inhibits the reaction [Adenosine Diphosphate affects positive regulation of platelet aggregation], in Blood Platelets (PMID 22352330)
- eicosapentaenoic acid ethyl ester inhibits the reaction [Adenosine Diphosphate results in increased positive regulation of platelet aggregation], in Plasma (PMID 14614217)
- [cyhalothrin results in increased purine nucleoside diphosphate catabolic process] which results in increased hydrolysis of Adenosine Diphosphate, in Blood Platelets, Cell Membrane, Extracellular Space (PMID 31421116)
- [cyhalothrin results in increased purine nucleoside diphosphate catabolic process] which results in increased hydrolysis of Adenosine Diphosphate, in Liver, Cell Membrane, Extracellular Space (PMID 31421116)
- [Plant Extracts results in decreased purine ribonucleoside triphosphate catabolic process] which results in decreased hydrolysis of Adenosine Diphosphate, in Brain (PMID 27450719)
- [Scopolamine results in decreased purine ribonucleoside triphosphate catabolic process] which results in decreased hydrolysis of Adenosine Diphosphate, in Brain (PMID 27450719)
- [Cyclosporine co-treated with Adenosine Diphosphate] inhibits the reaction [Calcium promotes the reaction [[Myristic Acid co-treated with Glutamic Acid co-treated with malic acid] affects regulation of mitochondrial membrane potential]], in Muscle, Skeletal, Mitochondria (PMID 31629068)
- Adenosine Diphosphate results in increased vasoconstriction, in Renal Artery (PMID 537246)
- Adenosine Diphosphate results in increased vasodilation, in Mesenteric Arteries (PMID 9353849)
- [Sodium Chloride co-treated with Desoxycorticosterone] inhibits the reaction [Adenosine Diphosphate results in increased vasodilation], in Mesenteric Arteries (PMID 9353849)
